Regulator: SFP1
Organism: Saccharomyces cerevisiae S288C
Source: Saccharomyces Genome Database (part 4 of 6)
Regulator gene: YLR403W, zinc-coordinating transcription factor SFP1

- URB2 (YJR041C), ribosome biogenesis protein URB2: microarray RNA expression level, cellular response to stress
- SSC1 (YJR045C), Hsp70 family ATPase SSC1: microarray RNA expression level, cellular response to stress; microarray RNA expression level
- ANB1 (YJR047C), translation elongation factor eIF-5A: microarray RNA expression level, cellular response to stress; microarray RNA expression level
- CYC1 (YJR048W), cytochrome c isoform 1: microarray RNA expression level, cellular response to stress; microarray RNA expression level
- HIT1 (YJR055W), Hit1p: microarray RNA expression level, cellular response to stress
- YJR056C, uncharacterized protein: microarray RNA expression level, cellular response to stress
- PTK2 (YJR059W), protein kinase PTK2: microarray RNA expression level, cellular response to stress
- RPA12 (YJR063W), DNA-directed RNA polymerase I core subunit RPA12: microarray RNA expression level, cellular response to stress
- LIA1 (YJR070C), deoxyhypusine monooxygenase: microarray RNA expression level, cellular response to stress; microarray RNA expression level
- HOC1 (YJR075W), alpha-1,6-mannosyltransferase: microarray RNA expression level, cellular response to stress
- TMH11 (YJR085C), Tmh11p: microarray RNA expression level, cellular response to stress
- IME1 (YJR094C), transcription factor IME1: microarray RNA expression level, cellular response to stress
- RPL43B (YJR094W-A), 60S ribosomal protein eL43 RPL43B: microarray RNA expression level, cellular response to stress; microarray RNA expression level
- YJR096W, aldo-keto reductase superfamily protein: microarray RNA expression level, cellular response to stress
- JJJ3 (YJR097W), Jjj3p: microarray RNA expression level, cellular response to stress
- YJR098C, uncharacterized protein: microarray RNA expression level, cellular response to stress
- URA8 (YJR103W), CTP synthase URA8: microarray RNA expression level, cellular response to stress
- PXP2 (YJR111C), Pxp2p: microarray RNA expression level, cellular response to stress
- NNF1 (YJR112W), MIND complex subunit NNF1: microarray RNA expression level, cellular response to stress
- RSM7 (YJR113C), mitochondrial 37S ribosomal protein uS7m RSM7: microarray RNA expression level, cellular response to stress
- YJR115W, uncharacterized protein: microarray RNA expression level, cellular response to stress
- TDA4 (YJR116W), Tda4p: microarray RNA expression level, cellular response to stress
- ILM1 (YJR118C), Ilm1p: microarray RNA expression level, cellular response to stress
- JHD2 (YJR119C), histone demethylase: microarray RNA expression level, cellular response to stress; microarray RNA expression level
- ATP2 (YJR121W), F1F0 ATP synthase subunit beta: microarray RNA expression level, cellular response to stress
- RPS5 (YJR123W), 40S ribosomal protein uS7 RPS5: microarray RNA expression level, cellular response to stress; chromatin immunoprecipitation-chip; microarray RNA expression level
- EFM3 (YJR129C), protein-lysine N-methyltransferase: microarray RNA expression level, cellular response to stress
- NMD5 (YJR132W), Nmd5p: microarray RNA expression level, cellular response to stress
- XPT1 (YJR133W), xanthine phosphoribosyltransferase: microarray RNA expression level, cellular response to stress
- SGM1 (YJR134C), Sgm1p: microarray RNA expression level, cellular response to stress
- TTI2 (YJR136C), Tti2p: microarray RNA expression level, cellular response to stress
- IPA1 (YJR141W), putative polyadenylation protein: microarray RNA expression level, cellular response to stress
- RPS4A (YJR145C), 40S ribosomal protein eS4 RPS4A: microarray RNA expression level
- HMS2 (YJR147W), Hms2p: microarray RNA expression level, cellular response to stress
- BAT2 (YJR148W), branched-chain-amino-acid transaminase BAT2: microarray RNA expression level
- DAN1 (YJR150C), Dan1p: microarray RNA expression level, cellular response to stress
- DAL5 (YJR152W), allantoate permease: microarray RNA expression level, cellular response to stress
- YJR154W, uncharacterized protein: microarray RNA expression level, cellular response to stress
- AAD10 (YJR155W), putative aryl-alcohol dehydrogenase: microarray RNA expression level, cellular response to stress
- HXT16 (YJR158W), hexose transporter HXT16: microarray RNA expression level
- MPH3 (YJR160C), alpha-glucoside permease: microarray RNA expression level, cellular response to stress
- MET14 (YKL001C), adenylyl-sulfate kinase: microarray RNA expression level, cellular response to stress
- RPL14A (YKL006W), 60S ribosomal protein eL14 RPL14A: microarray RNA expression level, cellular response to stress; microarray RNA expression level
- LAC1 (YKL008C), sphingosine N-acyltransferase LAC1: microarray RNA expression level, cellular response to stress
- MRT4 (YKL009W), ribosome assembly factor MRT4: microarray RNA expression level, cellular response to stress
- CCE1 (YKL011C), cruciform cutting endonuclease: microarray RNA expression level, cellular response to stress; microarray RNA expression level
- PRP40 (YKL012W), snoRNA-splicing protein PRP40: microarray RNA expression level
- URB1 (YKL014C), Urb1p: microarray RNA expression level, cellular response to stress
- ATP7 (YKL016C), F1F0 ATP synthase subunit d: microarray RNA expression level
- MAK11 (YKL021C), Mak11p: microarray RNA expression level, cellular response to stress
- TCD2 (YKL027W), tRNA threonylcarbamoyladenosine dehydratase: microarray RNA expression level, cellular response to stress
- MAE1 (YKL029C), malate dehydrogenase (oxaloacetate-decarboxylating): microarray RNA expression level, cellular response to stress; microarray RNA expression level
- YKL030W: microarray RNA expression level
- TUL1 (YKL034W), ubiquitin-protein ligase TUL1: microarray RNA expression level, cellular response to stress
- NFU1 (YKL040C), Nfu1p: microarray RNA expression level
- VPS24 (YKL041W), ESCRT-III subunit protein VPS24: microarray RNA expression level, cellular response to stress; microarray RNA expression level
- SPC42 (YKL042W), Spc42p: microarray RNA expression level, cellular response to stress
- PRI2 (YKL045W), DNA primase subunit PRI2: microarray RNA expression level, cellular response to stress
- ANR2 (YKL047W), Anr2p: microarray RNA expression level, cellular response to stress
- ELM1 (YKL048C), serine/threonine protein kinase ELM1: microarray RNA expression level
- CSE4 (YKL049C), centromeric DNA-binding histone H3-like protein CSE4: microarray RNA expression level, cellular response to stress
- ASK1 (YKL052C), Ask1p: microarray RNA expression level, cellular response to stress
- DEF1 (YKL054C), DNA damage-responsive RNA polymerase-degradation factor DEF1: microarray RNA expression level, cellular response to stress
- TMA19 (YKL056C), Tma19p: microarray RNA expression level, cellular response to stress; microarray RNA expression level
- TOA2 (YKL058W), transcription initiation factor IIA subunit gamma: microarray RNA expression level, cellular response to stress
- FBA1 (YKL060C), fructose-bisphosphate aldolase FBA1: microarray RNA expression level
- MSN4 (YKL062W), stress-responsive transcriptional activator MSN4: microarray RNA expression level
- YKL063C, uncharacterized protein: microarray RNA expression level, cellular response to stress
- NUP100 (YKL068W), FG-nucleoporin NUP100: microarray RNA expression level, cellular response to stress
- OSI1 (YKL071W), Osi1p: microarray RNA expression level, cellular response to stress
- STB6 (YKL072W), Stb6p: microarray RNA expression level
- MUD2 (YKL074C), Mud2p: microarray RNA expression level, cellular response to stress
- DHR2 (YKL078W), RNA helicase: microarray RNA expression level, cellular response to stress
- VMA5 (YKL080W), H(+)-transporting V1 sector ATPase subunit C: microarray RNA expression level, cellular response to stress
- TEF4 (YKL081W), translation elongation factor EF1B gamma: microarray RNA expression level, cellular response to stress; microarray RNA expression level
- RRP14 (YKL082C), ribosome biosynthesis protein RRP14: microarray RNA expression level, cellular response to stress
- SRX1 (YKL086W), sulfiredoxin: microarray RNA expression level, cellular response to stress
- CAB3 (YKL088W), phosphopantothenoylcysteine decarboxylase complex subunit CAB3: microarray RNA expression level
- MIF2 (YKL089W), Mif2p: microarray RNA expression level, cellular response to stress
- BUD2 (YKL092C), GTPase-activating protein BUD2: microarray RNA expression level, cellular response to stress
- CWP1 (YKL096W), Cwp1p: microarray RNA expression level, cellular response to stress
- UTP11 (YKL099C), rRNA-processing protein UTP11: microarray RNA expression level, cellular response to stress
- GFA1 (YKL104C), glutamine--fructose-6-phosphate transaminase (isomerizing) GFA1: microarray RNA expression level, cellular response to stress
- KTI12 (YKL110C), Kti12p: microarray RNA expression level, cellular response to stress
- VPH2 (YKL119C), Vph2p: microarray RNA expression level, cellular response to stress
- SRP21 (YKL122C), signal recognition particle subunit SRP21: microarray RNA expression level, cellular response to stress
- YKL123W: microarray RNA expression level
- RRN3 (YKL125W), rDNA-binding RNA polymerase I transcriptional factor: microarray RNA expression level, cellular response to stress
- YPK1 (YKL126W), serine/threonine protein kinase YPK1: microarray RNA expression level, cellular response to stress
- PMU1 (YKL128C), putative phosphomutase: microarray RNA expression level, cellular response to stress
- MYO3 (YKL129C), myosin 3: microarray RNA expression level, cellular response to stress
- RMA1 (YKL132C), putative tetrahydrofolate synthase: microarray RNA expression level, cellular response to stress
- OCT1 (YKL134C), metalloendopeptidase: microarray RNA expression level, cellular response to stress
- MRPL31 (YKL138C), mitochondrial 54S ribosomal protein mL60 MRPL31: microarray RNA expression level, cellular response to stress
- TGL1 (YKL140W), sterol esterase: microarray RNA expression level, cellular response to stress
- SDH3 (YKL141W), succinate dehydrogenase cytochrome b subunit SDH3: microarray RNA expression level, cellular response to stress
- GPM1 (YKL152C), phosphoglycerate mutase GPM1: microarray RNA expression level
- YKL153W: microarray RNA expression level
- APE2 (YKL157W), metallo-aminopeptidase: microarray RNA expression level, cellular response to stress
- KDX1 (YKL161C), putative protein kinase KDX1: microarray RNA expression level, cellular response to stress
- PIR1 (YKL164C), beta-1,3-glucan linked protein: microarray RNA expression level, cellular response to stress
- MCD4 (YKL165C), mannose-ethanolamine phosphotransferase MCD4: microarray RNA expression level, cellular response to stress
- LST4 (YKL176C), Lst4p: microarray RNA expression level, cellular response to stress
- YKL177W: microarray RNA expression level, cellular response to stress
- STE3 (YKL178C), Ste3p: microarray RNA expression level, cellular response to stress
- RPL17A (YKL180W), 60S ribosomal protein uL22 RPL17A: microarray RNA expression level
- PRS1 (YKL181W), ribose phosphate diphosphokinase subunit PRS1: microarray RNA expression level, cellular response to stress; microarray RNA expression level
- FAS1 (YKL182W), tetrafunctional fatty acid synthase subunit FAS1: microarray RNA expression level, cellular response to stress
- ASH1 (YKL185W), DNA-binding transcription repressor ASH1: microarray RNA expression level, cellular response to stress
- HYM1 (YKL189W), Hym1p: microarray RNA expression level, cellular response to stress
- CNB1 (YKL190W), calcineurin regulatory subunit B: microarray RNA expression level, cellular response to stress
- MST1 (YKL194C), threonine--tRNA ligase MST1: microarray RNA expression level, cellular response to stress
- YKT6 (YKL196C), palmitoyltransferase YKT6: microarray RNA expression level, cellular response to stress
- PTK1 (YKL198C), putative serine/threonine protein kinase PTK1: microarray RNA expression level, cellular response to stress
- TOR2 (YKL203C), phosphatidylinositol kinase-related protein kinase TOR2: microarray RNA expression level, cellular response to stress
- EAP1 (YKL204W), Eap1p: microarray RNA expression level, cellular response to stress
- LOS1 (YKL205W), Ran GTPase-binding protein LOS1: microarray RNA expression level, cellular response to stress
- YRA2 (YKL214C), Yra2p: microarray RNA expression level, cellular response to stress
- URA1 (YKL216W), dihydroorotate dehydrogenase: microarray RNA expression level, cellular response to stress
- SRY1 (YKL218C), threo-3-hydroxy-L-aspartate ammonia-lyase SRY1: microarray RNA expression level, cellular response to stress
- FRE2 (YKL220C), ferric/cupric-chelate reductase: microarray RNA expression level, cellular response to stress
- MEH1 (YKR007W), Meh1p: microarray RNA expression level, cellular response to stress
- YPT52 (YKR014C), Rab family GTPase YPT52: microarray RNA expression level
- IRS4 (YKR019C), Irs4p: microarray RNA expression level, cellular response to stress
- NTR2 (YKR022C), Ntr2p: microarray RNA expression level, cellular response to stress; microarray RNA expression level
- DBP7 (YKR024C), putative ATP-dependent RNA helicase: microarray RNA expression level, cellular response to stress
- GCN3 (YKR026C), translation initiation factor eIF2B subunit alpha: microarray RNA expression level, cellular response to stress
- GMH1 (YKR030W), Gmh1p: microarray RNA expression level, cellular response to stress
- GAP1 (YKR039W), amino acid permease GAP1: microarray RNA expression level, cellular response to stress
- UTH1 (YKR042W), SUN family protein UTH1: microarray RNA expression level, cellular response to stress
- UIP5 (YKR044W), Uip5p: microarray RNA expression level, cellular response to stress
- PLN1 (YKR046C), Pln1p: microarray RNA expression level, cellular response to stress
- MRS4 (YKR052C), Fe(2+) transporter: microarray RNA expression level, cellular response to stress
- YSR3 (YKR053C), sphinganine kinase YSR3: microarray RNA expression level, cellular response to stress
- DYN1 (YKR054C), dynein heavy chain: microarray RNA expression level, cellular response to stress
- RPS21A (YKR057W), 40S ribosomal protein eS21 RPS21A: microarray RNA expression level
- GLG1 (YKR058W), glycogenin glucosyltransferase GLG1: microarray RNA expression level, cellular response to stress
- TIF1 (YKR059W), translation initiation factor eIF4A: microarray RNA expression level
- UTP30 (YKR060W), Utp30p: microarray RNA expression level, cellular response to stress
- KTR2 (YKR061W), mannosyltransferase KTR2: microarray RNA expression level, cellular response to stress
- LAS1 (YKR063C), rRNA-processing protein LAS1: microarray RNA expression level, cellular response to stress
- PAM17 (YKR065C), Pam17p: microarray RNA expression level, cellular response to stress
- BET3 (YKR068C), TRAPP complex core subunit BET3: microarray RNA expression level, cellular response to stress
- YKR070W, uncharacterized protein: microarray RNA expression level, cellular response to stress
- SIS2 (YKR072C), phosphopantothenoylcysteine decarboxylase complex subunit SIS2: microarray RNA expression level, cellular response to stress
- TRZ1 (YKR079C), tRNase Z: microarray RNA expression level, cellular response to stress
- MTD1 (YKR080W), methylenetetrahydrofolate dehydrogenase (NAD(+)): microarray RNA expression level, cellular response to stress
- RPF2 (YKR081C), rRNA-binding ribosome biosynthesis protein RPF2: microarray RNA expression level, cellular response to stress
- DAD2 (YKR083C), Dad2p: microarray RNA expression level, cellular response to stress
- OMA1 (YKR087C), metalloendopeptidase: microarray RNA expression level, cellular response to stress
- SRP40 (YKR092C), Srp40p: microarray RNA expression level, cellular response to stress
- PTR2 (YKR093W), Ptr2p: microarray RNA expression level, cellular response to stress
- RPL40B (YKR094C), ubiquitin-60S ribosomal protein eL40 RPL40B fusion protein: microarray RNA expression level, cellular response to stress
- PCK1 (YKR097W), phosphoenolpyruvate carboxykinase PCK1: microarray RNA expression level, cellular response to stress
- SKG1 (YKR100C), Skg1p: microarray RNA expression level, cellular response to stress
- SIR1 (YKR101W), Sir1p: microarray RNA expression level, cellular response to stress; microarray RNA expression level
- GEX2 (YKR106W), glutathione exchanger: microarray RNA expression level, cellular response to stress
- SFI1 (YLL003W), Sfi1p: microarray RNA expression level
- ORC3 (YLL004W), origin recognition complex subunit 3: microarray RNA expression level, cellular response to stress; microarray RNA expression level
- DRS1 (YLL008W), putative ATP-dependent RNA helicase: microarray RNA expression level, cellular response to stress
- SOF1 (YLL011W), rRNA-processing protein SOF1: microarray RNA expression level, cellular response to stress
- YEH1 (YLL012W), sterol esterase: microarray RNA expression level, cellular response to stress
- EMC6 (YLL014W), Emc6p: microarray RNA expression level, cellular response to stress
- DPS1 (YLL018C), aspartate--tRNA ligase DPS1: microarray RNA expression level, cellular response to stress; microarray RNA expression level
- COX19 (YLL018C-A), Cox19p: microarray RNA expression level, cellular response to stress
- KNS1 (YLL019C), serine/threonine protein kinase KNS1: microarray RNA expression level
- SPA2 (YLL021W), Spa2p: microarray RNA expression level, cellular response to stress
- HIF1 (YLL022C), Hif1p: microarray RNA expression level, cellular response to stress
- SSA2 (YLL024C), Hsp70 family chaperone SSA2: microarray RNA expression level, cellular response to stress; microarray RNA expression level
- PAU17 (YLL025W), seripauperin PAU17: microarray RNA expression level, cellular response to stress
- HSP104 (YLL026W), chaperone ATPase HSP104: microarray RNA expression level, cellular response to stress
- ISA1 (YLL027W), Fe-binding Fe/S cluster assembly protein ISA1: microarray RNA expression level, cellular response to stress
- IRC19 (YLL033W), Irc19p: microarray RNA expression level, cellular response to stress
- RIX7 (YLL034C), putative AAA family ATPase RIX7: microarray RNA expression level
- GRC3 (YLL035W), polynucleotide 5'-hydroxyl-kinase: microarray RNA expression level, cellular response to stress
- PRP19 (YLL036C), E3 ubiquitin-protein ligase PRP19: microarray RNA expression level, cellular response to stress
- UBI4 (YLL039C), ubiquitin: microarray RNA expression level, cellular response to stress
- ATG10 (YLL042C), E2-like conjugating enzyme: microarray RNA expression level, cellular response to stress
- RPL8B (YLL045C), 60S ribosomal protein eL8 RPL8B: microarray RNA expression level, cellular response to stress; microarray RNA expression level
- YBT1 (YLL048C), bile acid-transporting ATPase YBT1: microarray RNA expression level, cellular response to stress
- LDB18 (YLL049W), Ldb18p: microarray RNA expression level, cellular response to stress
- AQY2 (YLL052C), Aqy2p: microarray RNA expression level, cellular response to stress
- YLL053C, uncharacterized protein: microarray RNA expression level, cellular response to stress
- HSU1 (YLL058W), cystathionine gamma-synthase: microarray RNA expression level, cellular response to stress
- MMP1 (YLL061W), S-methylmethionine permease MMP1: microarray RNA expression level, cellular response to stress
- PAU18 (YLL064C), seripauperin PAU18: microarray RNA expression level, cellular response to stress
- YLL066C, Y' element ATP-dependent helicase: microarray RNA expression level
- YLL067C, Y' element ATP-dependent helicase: microarray RNA expression level, cellular response to stress
- NOC3 (YLR002C), Noc3p: microarray RNA expression level, cellular response to stress
- CMS1 (YLR003C), Cms1p: microarray RNA expression level, cellular response to stress
- THI73 (YLR004C), Thi73p: microarray RNA expression level, cellular response to stress
- SSK1 (YLR006C), mitogen-activated protein kinase kinase kinase SSK1: microarray RNA expression level, cellular response to stress
- NSE1 (YLR007W), Smc5-Smc6 complex subunit NSE1: microarray RNA expression level, cellular response to stress
- RLP24 (YLR009W), ATPase-activating ribosome biosynthesis protein: microarray RNA expression level, cellular response to stress
- PPR1 (YLR014C), Ppr1p: microarray RNA expression level, cellular response to stress
- MEU1 (YLR017W), S-methyl-5-thioadenosine phosphorylase: microarray RNA expression level, cellular response to stress
- SDO1 (YLR022C), guanine nucleotide exchange factor SDO1: microarray RNA expression level, cellular response to stress
- RPL15A (YLR029C), 60S ribosomal protein eL15 RPL15A: microarray RNA expression level, cellular response to stress; microarray RNA expression level
- YLR041W: microarray RNA expression level
- NFG1 (YLR042C), Nfg1p: microarray RNA expression level, cellular response to stress
- TRX1 (YLR043C), thioredoxin TRX1: microarray RNA expression level
- PDC1 (YLR044C), indolepyruvate decarboxylase 1: microarray RNA expression level, cellular response to stress; microarray RNA expression level
- RPS0B (YLR048W), 40S ribosomal protein uS2 RPS0B: microarray RNA expression level, cellular response to stress; microarray RNA expression level
- MLO50 (YLR049C), Mlo50p: microarray RNA expression level, cellular response to stress
- EMA19 (YLR050C), Ema19p: microarray RNA expression level, cellular response to stress
- ERG3 (YLR056W), C-5 sterol desaturase: microarray RNA expression level, cellular response to stress
- SHM2 (YLR058C), glycine hydroxymethyltransferase SHM2: microarray RNA expression level, cellular response to stress; microarray RNA expression level
- FRS1 (YLR060W), phenylalanine--tRNA ligase subunit beta: microarray RNA expression level, cellular response to stress; microarray RNA expression level
- RPL22A (YLR061W), 60S ribosomal protein eL22 RPL22A: microarray RNA expression level
- BUD28 (YLR062C), Dubious open reading frame; unlikely to encode a functional protein, based on available experimental and comparative sequence data; not conserved in closely related Saccharomyces species; 98% of ORF overlaps the verified gene RPL22A; diploid mutant displays a weak budding pattern phenotype in a systematic assay: microarray RNA expression level
- PER33 (YLR064W), Per33p: microarray RNA expression level
- SND2 (YLR065C), Snd2p: microarray RNA expression level, cellular response to stress; microarray RNA expression level
- SPC3 (YLR066W), signal peptidase complex subunit SPC3: microarray RNA expression level, cellular response to stress
- MEF1 (YLR069C), Mef1p: microarray RNA expression level, cellular response to stress
- RFU1 (YLR073C), Rfu1p: microarray RNA expression level, cellular response to stress; microarray RNA expression level
- BUD20 (YLR074C), Bud20p: microarray RNA expression level, cellular response to stress
- RPL10 (YLR075W), 60S ribosomal protein uL16 RPL10: microarray RNA expression level
- YLR076C: microarray RNA expression level
- FMP25 (YLR077W), Fmp25p: microarray RNA expression level, cellular response to stress
- BOS1 (YLR078C), Bos1p: microarray RNA expression level, cellular response to stress
- SRL2 (YLR082C), Srl2p: microarray RNA expression level
- EMP70 (YLR083C), Emp70p: microarray RNA expression level, cellular response to stress
- RAX2 (YLR084C), Rax2p: microarray RNA expression level, cellular response to stress
- ALT1 (YLR089C), alanine transaminase ALT1: microarray RNA expression level, cellular response to stress
- SUL2 (YLR092W), sulfate permease: microarray RNA expression level, cellular response to stress
- NYV1 (YLR093C), Nyv1p: microarray RNA expression level, cellular response to stress
- HRT3 (YLR097C), SCF ubiquitin ligase complex subunit HRT3: microarray RNA expression level, cellular response to stress
- ICT1 (YLR099C), lysophosphatidic acid acyltransferase ICT1: microarray RNA expression level, cellular response to stress
- ERG27 (YLR100W), 3-keto-steroid reductase: microarray RNA expression level, cellular response to stress
- REA1 (YLR106C), AAA family ATPase midasin: microarray RNA expression level, cellular response to stress
- REX3 (YLR107W), RNA exonuclease: microarray RNA expression level, cellular response to stress
- YLR108C, uncharacterized protein: microarray RNA expression level, cellular response to stress
- AHP1 (YLR109W), thioredoxin peroxidase AHP1: microarray RNA expression level, cellular response to stress; microarray RNA expression level
- CCW12 (YLR110C), Ccw12p: microarray RNA expression level, cellular response to stress
- YLR112W, uncharacterized protein: microarray RNA expression level, cellular response to stress
- HOG1 (YLR113W), mitogen-activated protein kinase HOG1: microarray RNA expression level, cellular response to stress
- YPS1 (YLR120C), aspartyl protease: microarray RNA expression level, cellular response to stress; microarray RNA expression level
- DCN1 (YLR128W), NEDD8 ligase DCN1: microarray RNA expression level, cellular response to stress
- DIP2 (YLR129W), snoRNA-binding rRNA-processing protein DIP2: microarray RNA expression level, cellular response to stress
- ZRT2 (YLR130C), low-affinity Zn(2+) transporter ZRT2: microarray RNA expression level, cellular response to stress
- ACE2 (YLR131C), DNA-binding transcription factor ACE2: microarray RNA expression level, cellular response to stress
- CKI1 (YLR133W), bifunctional choline kinase/ethanolamine kinase CKI1: microarray RNA expression level, cellular response to stress
- PDC5 (YLR134W), indolepyruvate decarboxylase 5: microarray RNA expression level, cellular response to stress; microarray RNA expression level
- TIS11 (YLR136C), Tis11p: microarray RNA expression level, cellular response to stress
- RKM5 (YLR137W), S-adenosylmethionine-dependent methyltransferase: microarray RNA expression level, cellular response to stress
- PUT1 (YLR142W), proline dehydrogenase: microarray RNA expression level, cellular response to stress
- RMP1 (YLR145W), Rmp1p: microarray RNA expression level, cellular response to stress
- SPE4 (YLR146C), spermine synthase: microarray RNA expression level, cellular response to stress
- STM1 (YLR150W), Stm1p: microarray RNA expression level
- ACS2 (YLR153C), acetate--CoA ligase ACS2: microarray RNA expression level, cellular response to stress; microarray RNA expression level
- RNH203 (YLR154C), Rnh203p: microarray RNA expression level, cellular response to stress
- YLR156W, uncharacterized protein: microarray RNA expression level, cellular response to stress; microarray RNA expression level
- YLR162W, uncharacterized protein: microarray RNA expression level
- RRT15 (YLR162W-A), Rrt15p: microarray RNA expression level
- SEC10 (YLR166C), exocyst subunit SEC10: microarray RNA expression level, cellular response to stress
- RPS31 (YLR167W), ubiquitin-40S ribosomal protein eS31 RPS31 fusion protein: microarray RNA expression level
- UPS2 (YLR168C), Ups2p: microarray RNA expression level, cellular response to stress; microarray RNA expression level
- APS1 (YLR170C), Aps1p: microarray RNA expression level
- YLR171W: microarray RNA expression level
- CBF5 (YLR175W), pseudouridine synthase CBF5: microarray RNA expression level, cellular response to stress; microarray RNA expression level
- SAM1 (YLR180W), methionine adenosyltransferase SAM1: microarray RNA expression level, cellular response to stress
- TOS4 (YLR183C), Tos4p: microarray RNA expression level, cellular response to stress
- RPL37A (YLR185W), 60S ribosomal protein eL37 RPL37A: microarray RNA expression level
- EMG1 (YLR186W), 18S rRNA pseudouridine methyltransferase: microarray RNA expression level, cellular response to stress
- SKG3 (YLR187W), Skg3p: microarray RNA expression level, cellular response to stress
- MDL1 (YLR188W), ATP-binding cassette permease MDL1: microarray RNA expression level, cellular response to stress
- HCR1 (YLR192C), translation initiation factor eIF3 core subunit j: microarray RNA expression level, cellular response to stress
- UPS1 (YLR193C), Ups1p: microarray RNA expression level, cellular response to stress
- PWP1 (YLR196W), rRNA-processing protein PWP1: microarray RNA expression level, cellular response to stress
- NOP56 (YLR197W), snoRNP complex protein NOP56: microarray RNA expression level, cellular response to stress; microarray RNA expression level
- HRD3 (YLR207W), ubiquitin ligase complex subunit HRD3: microarray RNA expression level, cellular response to stress
- PNP1 (YLR209C), purine-nucleoside phosphorylase: microarray RNA expression level, cellular response to stress
- CPR6 (YLR216C), peptidylprolyl isomerase CPR6: microarray RNA expression level, cellular response to stress
- COA4 (YLR218C), Coa4p: microarray RNA expression level, cellular response to stress
- RSA3 (YLR221C), Rsa3p: microarray RNA expression level, cellular response to stress
- UTP13 (YLR222C), U3 snoRNA-associated protein UTP13: microarray RNA expression level, cellular response to stress
- IFH1 (YLR223C), Ifh1p: microarray RNA expression level, cellular response to stress
- YLR225C, uncharacterized protein: microarray RNA expression level, cellular response to stress; microarray RNA expression level
- ADY4 (YLR227C), Ady4p: microarray RNA expression level, cellular response to stress
- BNA5 (YLR231C), kynureninase: microarray RNA expression level, cellular response to stress
- THI7 (YLR237W), thiamine transporter THI7: microarray RNA expression level, cellular response to stress
- GPN3 (YLR243W), putative signal sequence-binding GTPase GPN3: microarray RNA expression level, cellular response to stress
- MAP1 (YLR244C), methionine aminopeptidase MAP1: microarray RNA expression level, cellular response to stress; microarray RNA expression level
- ERF2 (YLR246W), palmitoyltransferase ERF2: microarray RNA expression level, cellular response to stress
- YEF3 (YLR249W), translation elongation factor EF-3: microarray RNA expression level, cellular response to stress; microarray RNA expression level
- SYM1 (YLR251W), ethanol metabolism protein: microarray RNA expression level, cellular response to stress
- YLR252W: microarray RNA expression level, cellular response to stress
- HAP1 (YLR256W), Hap1p: microarray RNA expression level, cellular response to stress
- YLR257W, uncharacterized protein: microarray RNA expression level, cellular response to stress
- HSP60 (YLR259C), chaperone ATPase HSP60: microarray RNA expression level, cellular response to stress; microarray RNA expression level
- LCB5 (YLR260W), sphinganine kinase LCB5: microarray RNA expression level, cellular response to stress
- VPS63 (YLR261C), Vps63p: microarray RNA expression level, cellular response to stress
- RPS28B (YLR264W), 40S ribosomal protein eS28 RPS28B: microarray RNA expression level, cellular response to stress; microarray RNA expression level
- NEJ1 (YLR265C), Nej1p: microarray RNA expression level, cellular response to stress
- PDR8 (YLR266C), Pdr8p: microarray RNA expression level
- DCS1 (YLR270W), 5'-(N(7)-methyl 5'-triphosphoguanosine)-(mRNA) diphosphatase: microarray RNA expression level, cellular response to stress
- SMD2 (YLR275W), mRNA splicing protein SMD2: microarray RNA expression level, cellular response to stress
- DBP9 (YLR276C), ATP-dependent DNA/RNA helicase: microarray RNA expression level, cellular response to stress
- YLR279W: microarray RNA expression level, cellular response to stress
- YLR280C: microarray RNA expression level, cellular response to stress
- RSO55 (YLR281C), Rso55p: microarray RNA expression level, cellular response to stress
- NNT1 (YLR285W), S-adenosylmethionine-dependent methyltransferase: microarray RNA expression level, cellular response to stress
- CTS1 (YLR286C), chitinase: microarray RNA expression level, cellular response to stress; microarray RNA expression level
- YLR287C, uncharacterized protein: microarray RNA expression level, cellular response to stress
- RPS30A (YLR287C-A), 40S ribosomal protein eS30 RPS30A: microarray RNA expression level
- COQ11 (YLR290C), ubiquinone biosynthesis protein COQ11: microarray RNA expression level, cellular response to stress
- SEC72 (YLR292C), Sec63 complex subunit SEC72: microarray RNA expression level, cellular response to stress
- GSP1 (YLR293C), Ran GTPase GSP1: microarray RNA expression level
- YHC1 (YLR298C), Yhc1p: microarray RNA expression level, cellular response to stress
- ECM38 (YLR299W), gamma-glutamyltransferase: microarray RNA expression level, cellular response to stress
- EXG1 (YLR300W), glucan 1,3-beta-glucosidase: microarray RNA expression level, cellular response to stress; microarray RNA expression level
- HRI1 (YLR301W), Hri1p: microarray RNA expression level, cellular response to stress
- MET17 (YLR303W), bifunctional cysteine synthase/O-acetylhomoserine aminocarboxypropyltransferase MET17: microarray RNA expression level, cellular response to stress
- ACO1 (YLR304C), aconitate hydratase ACO1: microarray RNA expression level, cellular response to stress
- UBC12 (YLR306W), NEDD8-conjugating protein UBC12: microarray RNA expression level, cellular response to stress
- CDA1 (YLR307W), chitin deacetylase CDA1: microarray RNA expression level, cellular response to stress
- MRPL15 (YLR312W-A), mitochondrial 54S ribosomal protein mL57 MRPL15: microarray RNA expression level, cellular response to stress
- CDC3 (YLR314C), septin CDC3: microarray RNA expression level, cellular response to stress
- MMS22 (YLR320W), Mms22p: microarray RNA expression level, cellular response to stress
- PEX30 (YLR324W), peroxisome biogenesis protein: microarray RNA expression level
- RPL38 (YLR325C), 60S ribosomal protein eL38 RPL38: microarray RNA expression level
- YLR326W, uncharacterized protein: microarray RNA expression level, cellular response to stress
- TMA10 (YLR327C), Tma10p: microarray RNA expression level, cellular response to stress
- RPS25B (YLR333C), 40S ribosomal protein eS25 RPS25B: microarray RNA expression level
- SGD1 (YLR336C), Sgd1p: microarray RNA expression level, cellular response to stress
- VRP1 (YLR337C), Vrp1p: microarray RNA expression level, cellular response to stress
- YLR339C: microarray RNA expression level
- RPP0 (YLR340W), 60S ribosomal protein uL10 RPP0: microarray RNA expression level
- GAS2 (YLR343W), 1,3-beta-glucanosyltransferase: microarray RNA expression level, cellular response to stress
- RPL26A (YLR344W), 60S ribosomal protein uL24 RPL26A: microarray RNA expression level
- CIS1 (YLR346C), Cis1p: microarray RNA expression level, cellular response to stress
- KAP95 (YLR347C), karyopherin beta: microarray RNA expression level, cellular response to stress; microarray RNA expression level
- DIC1 (YLR348C), Dic1p: microarray RNA expression level
- YLR349W: microarray RNA expression level
- NIT3 (YLR351C), putative hydrolase: microarray RNA expression level, cellular response to stress
- TAL1 (YLR354C), sedoheptulose-7-phosphate:D-glyceraldehyde-3-phosphate transaldolase TAL1: microarray RNA expression level, cellular response to stress
- ILV5 (YLR355C), ketol-acid reductoisomerase: microarray RNA expression level, cellular response to stress; microarray RNA expression level
- ATG33 (YLR356W), Atg33p: microarray RNA expression level, cellular response to stress
- STE11 (YLR362W), mitogen-activated protein kinase kinase kinase STE11: microarray RNA expression level, cellular response to stress
- NMD4 (YLR363C), Nmd4p: microarray RNA expression level, cellular response to stress
- RPS22B (YLR367W), 40S ribosomal protein uS8 RPS22B: microarray RNA expression level, cellular response to stress; microarray RNA expression level
- ELO3 (YLR372W), fatty acid elongase ELO3: microarray RNA expression level, cellular response to stress; microarray RNA expression level
- VID22 (YLR373C), Vid22p: microarray RNA expression level, cellular response to stress
- STP3 (YLR375W), Stp3p: microarray RNA expression level, cellular response to stress
- SMC6 (YLR383W), DNA repair protein SMC6: microarray RNA expression level
- IKI3 (YLR384C), Elongator subunit IKI3: microarray RNA expression level, cellular response to stress
- VAC14 (YLR386W), Vac14p: microarray RNA expression level, cellular response to stress
- REH1 (YLR387C), Reh1p: microarray RNA expression level, cellular response to stress
- RPS29A (YLR388W), 40S ribosomal protein uS14 RPS29A: microarray RNA expression level
- CST9 (YLR394W), SUMO ligase CST9: microarray RNA expression level, cellular response to stress
- AFG2 (YLR397C), AAA family ATPase AFG2: microarray RNA expression level, cellular response to stress
- SKI2 (YLR398C), SKI complex RNA helicase subunit SKI2: microarray RNA expression level, cellular response to stress
- BDF1 (YLR399C), chromatin-binding protein BDF1: microarray RNA expression level, cellular response to stress
- YLR402W: microarray RNA expression level, cellular response to stress
- SFP1 (YLR403W), zinc-coordinating transcription factor SFP1: microarray RNA expression level, cellular response to stress
- RPL31B (YLR406C), 60S ribosomal protein eL31 RPL31B: microarray RNA expression level, cellular response to stress
- GAG1 (YLR407W), Gag1p: microarray RNA expression level, cellular response to stress
- UTP21 (YLR409C), rRNA-processing protein UTP21: microarray RNA expression level, cellular response to stress
- VIP1 (YLR410W), inositol polyphosphate kinase VIP1: microarray RNA expression level, cellular response to stress
- CDC73 (YLR418C), Cdc73p: microarray RNA expression level, cellular response to stress
- RPN13 (YLR421C), proteasome regulatory particle lid subunit RPN13: microarray RNA expression level, cellular response to stress
